MNXR190768: Carbonyl reductase [NADPH] 1

Reaction: 15-oxoprostaglandin E1 (MNXM1104200) + H(+) (MNXM1) + NADPH (MNXM738702) = NADP(+) (MNXM5) + prostaglandin E1 (MNXM730388)
Mass and charge balanced.
Compounds:
- 15-oxoprostaglandin E1 (MNXM1104200; chebi:57401), C20H31O5, charge -1, SMILES CCCCCC(=O)/C=C/[C@H]1[C@H](O)CC(=O)[C@@H]1CCCCCCC(=O)[O-]
- H(+) (MNXM1; mnx:PROTON), H, charge 1, SMILES [H+]
- NADPH (MNXM738702; chebi:57783), C21H26N7O17P3, charge -4, SMILES NC(=O)C1=CN([C@@H]2O[C@H](COP(=O)([O-])OP(=O)([O-])OC[C@H]3O[C@@H](N4C=NC5=C4N=CN=C5N)[C@H](OP(=O)([O-])[O-])[C@@H]3O)[C@@H](O)[C@H]2O)C=CC1
- NADP(+) (MNXM5; chebi:58349), C21H25N7O17P3, charge -3, SMILES NC(=O)C1=CC=C[N+]([C@@H]2O[C@H](COP(=O)([O-])OP(=O)([O-])OC[C@H]3O[C@@H](N4C=NC5=C4N=CN=C5N)[C@H](OP(=O)([O-])[O-])[C@@H]3O)[C@@H](O)[C@H]2O)=C1
- prostaglandin E1 (MNXM730388; chebi:57397), C20H33O5, charge -1, SMILES CCCCC[C@H](O)/C=C/[C@H]1[C@H](O)CC(=O)[C@@H]1CCCCCCC(=O)[O-]
EC numbers: 1.1.1.197 (15-hydroxyprostaglandin dehydrogenase (NADP(+)))

The same reaction in each source database:
- BiGG CBR1 (Carbonyl reductase [NADPH] 1): Nicotinamide adenine dinucleotide phosphate + Prostaglandin E1 = H+ + Nicotinamide adenine dinucleotide phosphate - reduced + (13E)-11alpha-Hydroxy-9,15-dioxoprost-13-enoate
- KEGG R04552 ((13E)-(15S)-11alpha,15-dihydroxy-9-oxoprost-13-enoate:NADP+ 15-oxidoreductase): Alprostadil + NADP+ <=> (13E)-11alpha-Hydroxy-9,15-dioxoprost-13-enoate + NADPH + H+
- MetaCyc 1.1.1.197-RXN: prostaglandin E1 + NADP+ => 15-dehydro-prostaglandin E1 + NADPH + H+
- Rhea 11636: prostaglandin E1 + NADP(+) = 15-oxoprostaglandin E1 + NADPH + H(+)
- ModelSEED rxn03131 ((13E)-(15S)-11alpha,15-dihydroxy-9-oxoprost-13-enoate:NADP+ 15-oxidoreductase; (13E)-(15S)-11alpha,15-dihydroxy-9-oxoprost-13-enoate:NADP+; 15-hydroxyprostaglandin dehydrogenase (NADP); 15-hydroxyprostaglandin dehydrogenase (NADP+); 15-oxidoreductase; NADP-dependent 15-hydroxyprostaglandin dehydrogenase; NADP-linked 15-hydroxyprostaglandin dehydrogenase; NADP-specific 15-hydroxyprostaglandin dehydrogenase; R04552; type II 15-hydroxyprostaglandin dehydrogenase): NADP + Alprostadil = NADPH + H+ + (13E)-11alpha-Hydroxy-9,15-dioxoprost-13-enoate
- VMH CBR1: h + Nicotinamide adenine dinucleotide phosphate - reduced + 15-dehydro-prostaglandin E1(1-) => Nicotinamide adenine dinucleotide phosphate + prostaglandin E1(1-)
